Summation of the proteomic values for the ERBB2− sample set for genes present in the regulation of actin cytoskeleton pathway for ERBB2− set from KEGG
Integrated Proteomic and Genomic Analysis of Gastric Cancer Patient Tissues. Julia Fangfei Yan, et al. J Proteome Res. ;14(12):4995-5006. PMC5706558, F8

Summation of the proteomic values for the ERBB2− sample set for genes present in the regulation of actin cytoskeleton pathway for ERBB2− set from KEGG. The following notations were used: Red star: proteomics value >0 in ERBB2− set (red color is only selected for better clarity in the figure). Yellow box: proteomics value >3 spectral count only in ERBB2− tumor samples. Green boxes: potentially important pathway functions. Note that this is a different format for visual clarity as the red circles provide the best contrast with the green boxes used in the KEGG figures.

Candidate Homo sapiens genes, from OCR of the figure and alias matching: F2, INS, CR1L, DOCK1, APC, RHO, PXN, VCL, GSN
